Text mining of the figure suggests these Homo sapiens genes: SOS1, SOS2

Caption: Proposed Pathway for Biosynthesis of Glycyrrhizin.The structures of possible biosynthetic intermediates between β-amyrin (1) and glycyrrhizin (8) are shown: (2), 11-oxo-β-amyrin; (3), 30-hydroxy-β-amyrin; (4a), 30-hydroxy-11-oxo-β-amyrin; (5), 11-deoxoglycyrrhetinic acid; (6), glycyrrhetaldehyde; and (7a), glycyrrhetinic acid. Solid black arrows indicate a dimerization reaction of two farnesyl diphosphate (FPP) molecules catalyzed by squalene synthase (SQS) originating squalene, oxidation by squalene epoxidase (SQE) to 2,3-oxidosqualene, or cyclization catalyzed by bAS. A dashed arrow between mevalonic acid and farnesyl diphosphate indicates multiple enzyme reactions. The blue arrow indicates a single oxidation reaction catalyzed by the CYP88D6 enzyme (); the red arrow indicates a single oxidation reaction catalyzed by the CYP72A154 enzyme, as described herein; the dotted arrows signify undefined oxidation and glycosylation steps. UGATs, UDP-glucuronosyl transferases.
Paper: Triterpene Functional Genomics in Licorice for Identification of CYP72A154 Involved in the Biosynthesis of Glycyrrhizin. Hikaru Seki, et al. Plant Cell. 2011 Nov;23(11):4112-4123. PMC3246328, F1
Pathway figure: Triterpene Functional Genomics in Licorice for Identification of CYP72A154 Involved in the Biosynthesis of Glycyrrhizin
